Reaction: progesterone,reduced ferredoxin:oxygen oxidoreductase (11-hydroxylating)
KEGG reaction R02218

[Equation]
Progesterone + 2 Reduced ferredoxin + Oxygen + 2 H+ <=> 11beta-Hydroxyprogesterone + 2 Oxidized ferredoxin + H2O

[Compounds]
  H2O (C00001, H2O)
  Oxygen (C00007, O2)
  H+ (C00080, H)
  Reduced ferredoxin (C00138)
  Oxidized ferredoxin (C00139)
  Progesterone (C00410, C21H30O2)
  11beta-Hydroxyprogesterone (C05498, C21H30O3)

[Substrate-product pairs]
  Progesterone / 11beta-Hydroxyprogesterone (RC00661)

[Pathways]
  Steroid hormone biosynthesis (map00140)
  Metabolic pathways (map01100)

[Enzymes]
  1.99.1.8 Deleted entry (EC 1.14.15.4)

[Orthologs]
  steroid 11beta-monooxygenase (CYP11B1, K00497): human CYP11B1
  steroid 11beta-monooxygenase / corticosterone 18-monooxygenase (CYP11B2, K07433): human CYP11B2
